Candidate Homo sapiens genes, from OCR of the figure and alias matching: KEAP1, YAP1, MAF

Caption: AS III induces autophagy and activates the nuclear translocation of Nrf2, resulting in the accumulation of p62 and autophagic flux blockade. AS III disrupts the Nrf2/p62/Nrf2 feedback loop and activates the YAP1-Nrf2-p62 signaling pathway, contributing to autophagic flux blockade. TMP mitigates autophagic flux blockade through a YAP1-Nrf2-p62-dependent mechanism, thereby alleviating AI-AKI
Paper: Tetramethylpyrazine attenuates sodium arsenite-induced acute kidney injury by improving the autophagic flux blockade via a YAP1-Nrf2-p62-dependent mechanism. Zhiyong Song, et al. Int J Biol Sci. 2025;21(3). PMC11781175, F8
Pathway figure: AS III induces autophagy and activates the nuclear translocation of Nrf2, resulting in the accumulation of p62 and autophagic flux blockade
